ochratoxin B (cpd47719) in ModelSEED biochemistry

formula C20H18NO6, charge -1, mass 368.365; SMILES C[C@@H]1Cc2ccc(C(=O)N[C@@H](Cc3ccccc3)C(=O)[O-])c(O)c2C(=O)O1; InChIKey DAEYIVCTQUFNTM-ABAIWWIYSA-M

Synonyms: N-[(3R)-8-hydroxy-3-methyl-1-oxo-3,4-dihydro-1H-2-benzopyran-7-carbonyl]-L-phenylalanine

MetaCyc CPD-22715

Formed in:
- ATP + L-Phenylalanine + 7-carboxymellein <=> ADP + Phosphate + H+ + ochratoxin B (rxn58663)
- 7-carboxymellein + a phenylalanyl-[L-phenylalanyl-carrier protein] <=> H+ + ochratoxin B + a holo-[L-phenylalanyl-carrier protein] (rxn59536)
Consumed in:
- O2 + H+ + Cl- + FADH2 + ochratoxin B => 2 H2O + FAD + Ochratoxin A (rxn59700)